INPP4B (Homo sapiens): relations recorded in HumanCyc
The pairs below are inferred automatically from reactions and complexes. Any citations are for those, not for the pair itself.

INPP4B catalyses a step that follows the step catalysed by INPP1 [PMID 2906139, 7608176, 8390685, 9295334]; INPP5A [PMID 8383126, 9295334]; INPP5J [PMID 1718960, 7608176, 7721860, 7761412, 8723348, 8769125 and 16 more]; PIK3C2A [PMID 7608176, 7624799, 9113989, 9286278, 9295334, 9337861 and 13 more]; PIK3C2B [PMID 7608176, 7624799, 9113989, 9286278, 9295334, 9514948 and 11 more]; PIK3C2G [PMID 7608176, 7624799, 9113989, 9247130, 9286278, 9295334 and 12 more]; PIK3R5 [PMID 7608176, 7624799, 9113989, 9286278, 9295334, 9514948 and 11 more]; PIK3R6 [PMID 7608176, 7624799, 9113989, 9286278, 9295334, 9514948 and 11 more].
INPP4B catalyses a step that precedes the step catalysed by BPNT2 [PMID 9295334]; IMPA1 [PMID 1377913, 2906139, 7608176, 9295334, 9322233, 17068342]; IMPA2 [PMID 1377913, 2906139, 7608176, 9295334, 9322233, 17068342]; PIKFYVE [PMID 7608176, 9295334, 10419465, 11706043, 15716355, 17556371 and 2 more].
INPP4B controls consumption of 1D-myo-inositol 1,3,4-trisphosphate(6-) [PMID 7608176, 9295334]; 1D-myo-inositol 3,4-biphosphate(4-) [PMID 9295334].
INPP4B controls production of 1D-myo-inositol 1,3-biphosphate(4-) [PMID 9295334]; 1D-myo-inositol 3-phosphate(2-) [PMID 2906139, 7608176, 9295334].